MNXR170399: reaction in the MetaNetX namespace

Reaction: hexadecanoyl-[ACP] + phosphate = holo-[ACP] + hexadecanoyl phosphate
Not balanced or not checked.
Compounds:
- hexadecanoyl-[ACP] (MNXM1091262; rheaG:9652)
- phosphate (MNXM9; chebi:43474), HO4P, charge -2, SMILES [H]OP(=O)([O-])[O-]
- holo-[ACP] (MNXM1091285; rheaG:9685)
- hexadecanoyl phosphate (MNXM159186; chebi:138436), C16H31O5P, charge -2, SMILES CCCCCCCCCCCCCCCC(=O)OP(=O)([O-])[O-]

The same reaction in each source database:
- Rhea 54964: hexadecanoyl-[ACP] + phosphate = hexadecanoyl phosphate + holo-[ACP]
